Regulon: ModE regulon
Species: Ralstonia pickettii 12J
Database: RegPrecise 3
Biological process: Molybdenum homeostasis
Effector: Molybdate
Regulator family: ModE
Regulator locus tag: Rpic_4219
Regulog: ModE - Ralstonia
Regulator type: Transcription factor
Regulation mode: repressor
Size: 3 genes in 2 operons
Method: comparative genomics reconstruction; positions are relative to the first gene's start codon

Regulated operons:
Operon modB-modC
  Site: GGCGTTATATCCAACCCTATATTTCGGA at -119 (score 4.2)
  modB (Rpic_4222): Molybdenum transport system permease protein ModB (TC 3.A.1.8.1)
  modC (Rpic_4221): Molybdenum transport ATP-binding protein ModC (TC 3.A.1.8.1)
Operon modA
  Site: ACCGTTATATCGGCTCGTATATTACGCC at -58 (score 4.4)
  modA (Rpic_3851): Molybdenum ABC transporter, periplasmic molybdenum-binding protein ModA (TC 3.A.1.8.1)
